# Rhein
KEGG compound C10401

## Properties
- Formula: C15H8O6
- Exact mass: 284.0321
- Mol weight: 284.22

## Classification
- Lipids > PK  Polyketides > PK13 Aromatic polyketides > PK1304 Anthracenes and phenanthrenes
- Phytochemical compounds > Polyketides > Anthraquinones > Anthraquinone type
- Dietary phytochemicals [br08012.html] > Other phytochemicals

## Cross-references
- CAS: 478-43-3
- PubChem: 12587
- ChEBI: 8825
- LIPIDMAPS: LMPK13040015
- KNApSAcK: C00002861
- PDB-CCD: RHN[PDBj]
- NIKKAJI: J12.584I
